benzohydroxamic acid
organism not stated, Comparative Toxicogenomics Database, MeSH C006696

Benzohydroxamic acid binds to protein:
- MPO (PMID 8132563)
